MNXR153194: chlorophyll synthase

Reaction: diphosphate + chlorophyll a = H(+) + chlorophyllide a + phytyl diphosphate
Mass and charge balanced.
EC numbers: 2.5.1.62 (chlorophyll synthase)

The same reaction in each source database:
- MetaCyc RXN1F-66: chlorophyllide a + phytyl diphosphate + H+ <=> chlorophyll a + diphosphate
